Ligand: NVP-CLR457
Type: synthetic organic

Targets:
phosphatidylinositol-4,5-bisphosphate 3-kinase catalytic subunit alpha [PIK3CA] (inhibitor, inhibition; pIC50 7.9; human; PMID 35500094)
phosphatidylinositol-4,5-bisphosphate 3-kinase catalytic subunit beta [PIK3CB] (inhibitor, inhibition; pIC50 8.1; human; PMID 35500094)
phosphatidylinositol-4,5-bisphosphate 3-kinase catalytic subunit delta [PIK3CD] (inhibitor, inhibition; pIC50 6.6; human; PMID 35500094)
phosphatidylinositol-4,5-bisphosphate 3-kinase catalytic subunit gamma [PIK3CG] (inhibitor, inhibition; pIC50 8.1; human; PMID 35500094)